# Fepradinol (INN)
KEGG drug D07954

[Properties]
- Formula: C12H19NO2
- Exact mass: 209.1416
- Mol weight: 209.28

[Efficacy]
- Anti-inflammatory

[Cross-references]
- CAS: 63075-47-8
- PubChem: 96024649
- LigandBox: D07954
- NIKKAJI: J566.777A
